MNXR174741: monosaccharide-transporting ATPase

Reaction: N-acetyl-alpha-D-galactosamine [side 1] + H(+) [side 1] + ADP [side 1] + phosphate [side 1] = N-acetyl-alpha-D-galactosamine [side 2] + ATP [side 1] + H2O [side 1]
Mass and charge balanced. Transport between compartments.
EC numbers: 3.6.3.17 (Transferred entry: 7.5.2.8)

The same reaction in each source database:
- ModelSEED rxn18419 (monosaccharide-transporting ATPase; 3.6.3.17-RXN.ce.metaexp.CPD-3604_CPD-3604; ATP phosphohydrolase (monosaccharide-importing)): H2O [inside] + ATP [inside] + N-Acetyl-D-chondrosamine [outside] = ADP [inside] + Phosphate [inside] + H+ [inside] + N-Acetyl-D-chondrosamine [inside]
